Protoporphyrin-IX biosynthesis in Myxococcus xanthus

Class: Porphyrin-containing compound metabolism

Sub-pathway: protoporphyrin-IX from protoporphyrinogen-IX
Step 1 of 1: Protoporphyrinogen oxidase, gene pgoX, UniProt P56601, EC 1.3.3.4
  protoporphyrinogen IX + 3 O2 => protoporphyrin IX + 3 H2O2 [RHEA:25576] PMID:8621504
  Cofactors: FAD
  Regulation: Strongly inhibited by acifluorfen.
  Location: Cytoplasm. Cell membrane
  Evidence for the pathway: curator inference (PMID:28123057)
